Type: protein
Organism: Homo sapiens

Curated causal relations that act on it:
1. ASAP2 (Arf-GAP with SH3 domain, ANK repeat and PH domain-containing protein 2) up-regulates the activity of [this protein] as a GTPase-activating protein.
  Evidence (PMID 10022920; in vitro): Pap is a multidomain protein composed of an N-terminal alpha-helical region with a coiled-coil motif, followed by a pleckstrin homology domain, an Arf-GAP domain, an ankyrin homology region, a proline-rich region, and a C-terminal SH3 domain. In addition, in vitro recombinant Pap exhibits strong GTPase-activating protein (GAP) activity towards the small GTPases Arf1 and [this protein] and weak activity towards Arf6. Pap protein exhibits Arf GAP activity in vitro.

Regulated entity: ARF5
Identifier: P84085
Protein name: ADP-ribosylation factor 5